Ortholog: statherin
KEGG ortholog K13914
Symbol: STATH

[Pathways]
* Salivary secretion (map04970)

[Genes in model organisms]
* Homo sapiens (human): STATH

[References]
* Sabatini LM et al. cDNA cloning and chromosomal localization (4q11-13) of a gene for statherin, a regulator of calcium in saliva. Am J Hum Genet 41:1048-60 (1987) PMID:3502720
* Dodds MW et al. Health benefits of saliva: a review. J Dent 33:223-33 (2005) doi:10.1016/j.jdent.2004.10.009
